Organisms with evidence: Arabidopsis thaliana
Source: PlantCyc 17.0

Steps:
1. L-lysine + 2-oxoglutarate + NADPH + H+ => H2O + NADP+ + L-saccharopine (EC 1.5.1.8)
   enzyme: lysine-ketoglutarate reductase [Arabidopsis thaliana], encoded by AT4G33150
2. L-saccharopine + H2O + NAD+ => L-glutamate + (S)-2-amino-6-oxohexanoate + NADH + H+ (EC 1.5.1.9)
   enzyme: saccharopine dehydrogenase [Arabidopsis thaliana], encoded by AT4G33150
3. H2O + (S)-2-amino-6-oxohexanoate + NAD+ => 2 H+ + L-2-aminoadipate + NADH (EC 1.2.1.31)
   no enzyme is linked to this step in the database
4. L-2-aminoadipate + 2-oxoglutarate <=> L-glutamate + 2-oxoadipate (EC 2.6.1.39)
   enzyme: Acetylornithine aminotransferase, chloroplastic/mitochondrial, encoded by AT1G80600
   enzyme: LL-diaminopimelate aminotransferase, chloroplastic [Arabidopsis thaliana], encoded by AT4G33680
5. 2-oxoadipate + NAD+ + coenzyme A => CO2 + NADH + glutaryl-CoA (EC 1.2.1.105)
   no enzyme is linked to this step in the database
6. glutaryl-CoA + an oxidized electron-transfer flavoprotein + H+ <=> (E)-glutaconyl-CoA + a reduced electron-transfer flavoprotein
   no enzyme is linked to this step in the database
7. (E)-glutaconyl-CoA + H+ => CO2 + crotonyl-CoA (EC 4.1.1.70)
   no enzyme is linked to this step in the database
8. crotonyl-CoA + H2O <=> (3R)-3-hydroxybutanoyl-CoA (EC 4.2.1.55)
   enzyme: enoyl-CoA hydratase [Arabidopsis thaliana], encoded by AT3G06860
9. (3R)-3-hydroxybutanoyl-CoA + NAD+ => acetoacetyl-CoA + NADH + H+ (EC 1.1.1.36)
   enzyme: 3-hydroxyacyl-CoA dehydrogenase [Arabidopsis thaliana], encoded by AT3G06860
10. acetoacetyl-CoA + coenzyme A <=> 2 acetyl-CoA (EC 2.3.1.16, 2.3.1.9)
   enzyme: acetoacetyl-CoA thiolase [Arabidopsis thaliana], encoded by AACT1 (AT5G47720); evidence: PMID 22332816. Note: AACT1 has acetoacetyl-CoA thiolase activity based on its ability to complement a yeast Δerg10 mutant and in vitro assays using recombinant protein. Compared to its Arabidopsis ortholog AACT2, it has a 6-fold lower catalytic efficiency in vitro (kcat of 87 +/- 5 vs. 503 +/- 26 min -1). In Arabidopsis, acetoacetyl-CoA thiolases plays a major role in providing the necessary acetoacetyl-CoA for the cytosolic mevalonate pathway for isoprenoid production. However, given its higher catalytic efficiency and higher level of protein expression throughout much of the plant, AACT2 appears to be the dominant enzyme in vivo. Consistent with this hypothesis RNAi plants with reduced levels of AACT2 have root phytosterol profiles that differ both qualitatively and quantitatively from wild type plants and accompanying phenotypic abornmalities such as decreased cell number, decreased cell size, increased sterility, and reduced seed yield. In addition, aact2 mutants have defects in embryogenesis and male gamete formation. Meanwhile, aact1 mutant plants appear normal and have no obvious aberrant phenotypes. AACT1 promoter GUS experiments suggest that AACT1 expression is likely highest in the vascular system of various organs.
   enzyme: acetoacetyl-CoA thiolase [Arabidopsis thaliana], encoded by AACT2 (AT5G48230); evidence: PMID 22332816. Note: AACT2 has acetoacetyl-CoA thiolase activity based on its ability to complement a yeast Δerg10 mutant and in vitro assays using recombinant protein. Compared to its Arabidopsis ortholog, AACT1, it has a 6-fold higher catalytic efficiency in vitro (kcat of 503 +/- 26 vs. 87 +/- 5 min -1). In Arabidopsis, this enzyme likely plays a major role in providing the necessary acetoacetyl-CoA for the cytosolic mevalonate pathway for isoprenoid production. Consistent with this hypothesis RNAi plants with reduced levels of AACT2 have root phytosterol profiles that differ both qualitatively and quantitatively from wild type plants and accompanying phenotypic abornmalities such as decreased cell number, decreased cell size, increased sterility, and reduced seed yield. In addition, aact2 mutants have defects in embryogenesis and male gamete formation. The transcript expression pattern of AACT2 correlates with many of the observed phenotypic defects as high levels of AACT2 promoter-driven GUS expression can be detected in root tips, top stems, young leaves, and anthers. Its protein levels also seem to be higher that that of AACT1 in most parts of the plant.

Genes (6): AT4G33150, AT1G80600, AT4G33680, AT3G06860, AACT1, AACT2

The pathway described above is: lysine degradation II

Identifier: LYSINE-DEG2-PWY
Pathway class: L-lysine Degradation
References: PMID 14576281

Summary:
In plants, the essential amino acid lysine is catabolized via the alpha-amino adipate pathway. The lysine catabolism pathway is an important route for balancing lysine levels, mostly because high level lysine is toxic to plants. In Arabidopsis, a bifunctional gene encodes the first two enzymes of the pathway, lysine-ketoglutarate reductase (LKR) and saccharopine dehydrogenase (SDH). The LKR/SDH activity was up-regulated by the plant hormone ABA and by sugar starvation which suggested a role of lysine catabolism in the regulation of carbon/nitrogen partitioning [PMID 14576281].
